# galactitol-1-phosphate 5-dehydrogenase
EC 1.1.1.251
Class: Oxidoreductases > Acting on the CH-OH group of donors > With NAD+ or NADP+ as acceptor
Systematic name: galactitol-1-phosphate:NAD+ oxidoreductase
Also called: gatD (gene name)

## Reaction
* galactitol 1-phosphate + NAD+ = D-tagatose 6-phosphate + NADH + H+

## Reactions in KEGG
* Galactitol 1-phosphate + NAD+ <=> D-Tagatose 6-phosphate + NADH + H+ (R05571)

## Substrates
* galactitol 1-phosphate; NAD+

## Products
* D-tagatose 6-phosphate; NADH; H+

## Pathways
* Galactose metabolism (map00052)
* Metabolic pathways (map01100)

## Comment
* The enzyme from the bacterium Escherichia coli is involved in a galactitol degradation pathway. It contains two zinc atoms per subunit.

## Orthologs
* galactitol-1-phosphate 5-dehydrogenase (gatD, K00094): E. coli gatD

## History
* EC 1.1.1.251 created 1999

## References
* WOLFF JB and KAPLAN NO. Hexitol metabolism in Escherichia coli. J Bacteriol 71:557-64 (1956) PMID:13331868
* Nobelmann B and Lengeler JW. Sequence of the gat operon for galactitol utilization from a wild-type strain EC3132 of Escherichia coli. Biochim Biophys Acta 1262:69-72 (1995) PMID:7772602
* Benavente R et al. Enantioselective oxidation of galactitol 1-phosphate by galactitol-1-phosphate 5-dehydrogenase from Escherichia coli. Acta Crystallogr D Biol Crystallogr 71:1540-54 (2015) PMID:26143925
